# JPC-3210
Type: synthetic organic

Targets:
1.  (pIC50 8.1; plasmodium falciparum d6; PMID 26856849)
2.  (pIC50 7.8; plasmodium falciparum tm91c235; PMID 26856849)
3.  (pIC50 8.1; plasmodium falciparum 7g8; PMID 26856849)